Biotransformation rule bt0333: aliphatic Methyl [H1] -> primary Alcohol (EAWAG-BBD)

Aerobic Likelihood: Neutral
EAWAG-BBD Reaction(s):
- Isooctane (CC(C)CC(C)(C)C) + O2 + 2H+ + 2e- => 2,4,4-Trimethyl-1-pentanol (CC(CO)CC(C)(C)C) + H2O; catalysed by isooctane monooxygenase (EC 1.14.-.-); reference: Solano-Serena F, Marchal R, Heiss S, Vandecasteele JP. J Appl Microbiol (2004) 97(3): 629-39.
Comments:
This rule handles aliphatic methyl groups where the alpha carbon has one hydrogen atom attached to it.
Similarities:
bt0036: aromatic Methyl --> primary Alcohol
bt0332: aliphatic Methyl [H0] --> primary Alcohol
bt0334: aliphatic Methyl [H2] --> primary Alcohol
Enzymes whose known reactions match this rule in silico (enviLink):  (EC 1.14.-.-);  (EC 1.14.13.-).